SAP regulon
Arabidopsis thaliana, ATRM (Arabidopsis Transcriptional Regulatory Map)

Regulator gene: AT5G35770, Transducin/WD40 repeat-like superfamily protein

Repressed targets (1):
- AG (AT4G18960), K-box region and MADS-box transcription factor family protein: PMID 12826617, 10948255, 10215627, 15020744
